Automatic matches of the figure's words to Homo sapiens gene names (unchecked): SRC, MT-CO1, GC, RHOA

Caption: Genomic and nongenomic vascular effects of estrogen. In the genomic pathway in endothelial cells, E2 binds to cytoplasmic ER leading to ER dimerization and localization to the nucleus where the complex interacts with EREs to increase gene transcription and eNOS expression. In the nongenomic pathway, E2 binds to endothelial ER and activates phospholipase C (PLC), generating inositol 1,4,5-triphosphate (IP3) and DAG. IP3 causes Ca2+ release from the endoplasmic reticulum. Ca2+ forms a complex with calmodulin (CAM), which activates eNOS. E2/ER also interacts with Src and activates Modulator of Nongenomic Action of ER (MNAR). They interact with the p85 regulatory subunit of PI3-kinase (PI3K), which transforms phosphatidylinositol-4,5-bisphosphate (PIP2) into phosphatidylinositol 3,4,5-trisphosphate (PIP3), which activates Akt. ER-mediated activation of Akt or MAPK pathway causes phosphorylation and full activation of eNOS, transformation of L-arginine to L-citrulline and production of NO, which causes VSM relaxation. E2 also binds to membrane GPR30 and activates adenylate cyclase (AC) leading to increased cAMP and activation of protein kinase A (PKA), which activates eNOS and COX1 to produce NO and PGI2, respectively. E2 also induces production of EDHF. In the genomic pathway in VSM, E2 binds to ER, inhibiting growth factor (GF) receptors, which are known to activate MAPK translocation to the nucleus. E2 binding to ERs also stimulates ER translocation to the nucleus where it may affect gene transcription and VSM growth. In the non-genomic pathway, E2 binds to membrane ERs to inhibit the mechanisms of VSM contraction including [Ca2+]i, Ca2+-dependent MLC phosphorylation, protein kinase C (PKC), and Rho-kinase (Rho-K). Endothelial NO and PGI2 activate guanylate cyclase (GC) and AC, respectively, leading to increased cGMP/cAMP and increased activity of protein kinase G and A (PKG and PKA), respectively. PKG/PKA activate Ca2+ extrusion via plasmalemmal Ca2+ pump and Ca2+ uptake by SR, and inhibit Ca2+ entry through membrane Ca2+ channels. E2 may also bind plasma membrane ERs and activate K+ channels and other EDHF leading to hyperpolarization and inhibition of membrane Ca2+ channels. COX1, cyclooxygenase-1; DAG, diacylglycerol; EDHF, Endothelial derived hyperpolarizing factor; eNOS, endothelial nitric oxide synthase; ER, estrogen receptor; ERE, estrogen response elements; PGI2, prostacyclin; MAPK, mitogen-activated protein kinase; SR, sacroplasmic reticulum; VSM, vascular smooth muscle
Paper: Vascular Effects of Estrogenic Menopausal Hormone Therapy. Ossama M. Reslan, et al. Rev Recent Clin Trials. ;7(1):47-70. PMC3227781, F2
Pathway figure: Genomic and nongenomic vascular effects of estrogen
